# SLCO1B3 substrate
KEGG drug group DG02932

Class:
Transporter substrate

Members:
D02554  Rifaximin (JAN/USAN/INN)  <JP/US>
D00400  Valsartan (JP19/USP/INN)  <JP/US>
Atorvastatin
D07474  Atorvastatin (INN)
D00887  Atorvastatin calcium anhydorous
D02258  Atorvastatin calcium (USP); Atorvastatin calcium hydrate (JP19)  <JP/US>
D11095  Atorvastatin calcium propylene glycol solvate  <US>
D10711  Pemafibrate (JAN)  <JP>
D11472  Remdesivir (JAN/USAN)  <JP/US>
D10582  Dasabuvir, ombitasvir, paritaprevir and ritonavir
D10745  Ombitasvir, paritaprevir and ritonavir
D11014  Glecaprevir and pibrentasvir  <JP/US>
D10801  Letermovir (JAN/USAN/INN)  <JP/US>
Iptacopan
D12251  Iptacopan (USAN/INN)
D12252  Iptacopan hydrochloride (USAN); Iptacopan hydrochloride hydrate (JAN)  <JP/US>
Sulfobromophthalein
D08548  Sulphobromophthalein (BAN)
D02210  Sulfobromophthalein sodium (JP19)
D09799  Carotegrast methyl (JAN)  <JP>
D09987  Vaniprevir (JAN/USAN/INN)
